Hypothetical pathway regulating the response of skeletal slow twitch muscle to endurance training: myogenesis, fuel usage, and myosin fiber type change
Bone muscle crosstalk targets muscle regeneration pathway regulated by core circadian transcriptional repressors DEC1 and DEC2. Jeffrey P Gorski, et al. Bonekey Rep. 2016;5:850. PMC5111231, Figure 2

Text mining of the figure suggests these Homo sapiens genes: HIF1A, MBTPS1, MYOD1, MEF2C, MAL
